MAPK signaling pathway, determined using the Kyoto Encyclopedia of Genes and Genomes database
Differential lncRNA-mRNA co-expression network analysis revealing the potential regulatory roles of lncRNAs in myocardial infarction. PING WANG, et al. Mol Med Rep. 2016 Feb;13(2):1195-1203. PMC4732855, Figure 5

(A) MAPK signaling pathway, determined using the Kyoto Encyclopedia of Genes and Genomes database. Red rectangles indicate proteins, which are potentially regulated by lncRNAs. (B) Sub-network to illustrate the potential lncRNA-mRNA co-expression associations in the MAPK signaling pathway. The triangle and circular nodes represent lncRNAs and mRNAs, respectively. lncRNA, long non-coding RNA; MAPK, mitogen-activated protein kinase.

Automatic matches of the figure's words to Homo sapiens gene names (unchecked): DAO, FLNA, CA1, FAS, DAXX, MAX, CD14, ECSIT, POLI, MAFK, IL1A, EGFR, PLA2G10, H19, MAP3K6, LINC01180, PLA2G12B, DUSP9, FGFR2, IQCJ-SCHIP1-AS1
